# T-box(Val) - Bacillales

Organism: Bacillales
Source: RegPrecise 3
Regulator type: RNA regulatory element
Genomes: Bacillus clausii KSM-K16 (1 genes); Oceanobacillus iheyensis HTE831 (1 genes); Bacillus subtilis subsp. subtilis str. 168 (1 genes); Bacillus cereus ATCC 14579 (1 genes); Geobacillus kaustophilus HTA426 (1 genes); Bacillus halodurans C-125 (1 genes); Bacillus licheniformis DSM 13 (1 genes); Bacillus pumilus SAFR-032 (1 genes); Bacillus amyloliquefaciens FZB42 (1 genes); Anoxybacillus flavithermus WK1 (1 genes)

Regulated gene orthologs, most conserved first:
- valS (Valyl-tRNA synthetase (EC 6.1.1.9)): 10 of 10 genomes (ABC2621, OB2061, BSU28090, BC4465, GK2638, BH3038, BLi02938, BPUM_2449, RBAM_025140, Aflv_0614)

Biological process: Amino acid metabolism
Effector: Val-tRNA
Regulator family: RF00230
